marrubiin
Homo sapiens, Comparative Toxicogenomics Database, MeSH C105731

Interactions in context:
- CYP2C19 protein results in increased metabolism of marrubiin (PMID 34431289)
- CYP2C9 protein results in increased metabolism of marrubiin (PMID 34431289)
- CYP3A4 protein results in increased metabolism of marrubiin (PMID 34431289)
